Data on one enzyme class from the literature (BRENDA)
Reaction: 4'-apo-beta,psi-caroten-4'-al + NAD+ + H2O = neurosporaxanthin + NADH + 2 H+

Estrada, A.F.; Maier, D.; Scherzinger, D.; Avalos, J.; Al-Babili, S. Novel apocarotenoid intermediates in Neurospora crassa mutants imply a new biosynthetic reaction sequence leading to neurosporaxanthin formation (2008), Fungal Genet. Biol., 45, 1497-1505.
Organisms: Neurospora crassa
Substrates and products: apo-4'-lycopenal + NAD+ + H2O -> apo-4'-lycopenoic acid + NADH + 2 H+ (the in vivo substrate of Ylo-1 is apo-4'-lycopenal rather than its cyclic isomer beta-apo-4'-carotenal)
Function: physiological function (enzyme is involved in the biosynthetic pathway to neurosporaxanthin. First step is the cleavage of 3,4-didehydrolycopene into apo-4'-lycopenal by Cao2, which is then oxidized by YLO-1 to yield apo-4'-lycopenoic acid, the last intermediate in the pathway. The final step is then catalyzed by the cyclase activity of AL-2. An Ylo-1 mutant accumulates three major pigments, i.e. lycopene, apo-4'-lycopenal and apo-4'-lycopenol. The pigments accumulating in the Ylo-1 mutant are non-cyclic and represent lycopene and apolycopenoids, indicating that the in vivo substrate of Ylo-1 is apo-4'-lycopenal rather than its cyclic isomer beta-apo-4'-carotenal)

Estrada, A.F.; Youssar, L.; Scherzinger, D.; Al-Babili, S.; Avalos, J. The ylo-1 gene encodes an aldehyde dehydrogenase responsible for the last reaction in the Neurospora carotenoid pathway (2008), Mol. Microbiol., 69, 1207-1220.
Organisms: Neurospora crassa
Substrates and products: apo-8'-lycopenal + NAD+ + H2O -> apo-8'-lycopenoic acid + NADH + 2 H+; beta-apo-10'-carotenal + NAD+ + H2O -> beta-apo-10'-carotenoic acid + NADH + 2 H+; beta-apo-4'-carotenal + NAD+ + H2O -> neurosporaxanthin + NADH + 2 H+; beta-apo-8'-carotenal + NAD+ + H2O -> beta-apo-8'-carotenoic acid + NADH + 2 H+; no substrates: nonanal, acetaldehyde, benzaldehyde, retinal
Function: physiological function (Ylo-1 mutant strain exhibits a yellow colour, lacks neurosporaxanthin and accumulates several carotenes)
Expression: Ylo-1 mRNA is not induced by light
Cloning: expression in Escherichia coli
Purification: recombinant protein

Diaz-Sanchez, V.; Estrada, A.F.; Trautmann, D.; Al-Babili, S.; Avalos, J. The gene carD encodes the aldehyde dehydrogenase responsible for neurosporaxanthin biosynthesis in Fusarium fujikuroi (2011), FEBS J., 278, 3164-3176.
Organisms: Fusarium fujikuroi
Natural substrates and products: beta-apo-4'-carotenal + NAD+ + H2O; comment, then products: carD function substantiated by its targeted disruption in a carotenoid-overproducing strain, which resulted in the loss of neurosporaxanthin and the accumulation of beta-apo-4'-carotenal beta-apo-4'-carotenoic acid + NADH + H+ beta-apo-4'-carotenoic acid i.e. neurosporaxanthin (not stated)
Substrates and products: apo-8'-lycopenal + NAD+ + H2O -> apo-8'-lycopenoic acid + NADH + 2 H+; apo-8'-lycopenal + NAD+ + H2O -> apo-8'-lycopenoic acid + NADH + H+; beta-apo-10'-carotenal + NAD+ + H2O -> beta-apo-10'-carotenoic acid + NADH + H+; beta-apo-10'-carotenal + NAD+ + H2O -> beta-apo-10'-carotenoic acid + NADH + 2 H+; beta-apo-4'-carotenal + NAD+ + H2O carD function substantiated by its targeted disruption in a carotenoid-overproducing strain, which resulted in the loss of neurosporaxanthin and the accumulation of beta-apo-4'-carotenal; products: beta-apo-4'-carotenoic acid + NADH + H+ beta-apo-4'-carotenoic acid i.e. neurosporaxanthin; beta-apo-4'-carotenal + NAD+ + H2O -> neurosporaxanthin + NADH + 2 H+; beta-apo-8'-carotenal + NAD+ + H2O -> beta-apo-8'-carotenoic acid + NADH + H+; beta-apo-8'-carotenal + NAD+ + H2O -> beta-apo-8'-carotenoic acid + NADH + 2 H+; no substrate: retinal; products: (not stated); C20-retinal i.e. beta-apo-15'-carotenal is not converted by carD enzymatic activity, indicating the requirement for a minimal length of the substrate chain; products: (not stated)
Function: physiological function targeted disruption of CarD in a Gibberella fujikuroi carotenoid-overproducing strain results in the loss of neurosporaxanthin and the accumulation of beta-apo-4'-carotenal, its derivative beta-apo-4'-carotenol, and minor amounts of other carotenoids. Strains harboring the CarD mutation acquire a yellowish pigmentation
Expression: CarD mRNA content is enhanced by light, and CarD mRNA levels are higher in carotenoid-overproducing mutants (up-regulated); carD mRNA levels increase about 3fold after 30 min of illumination (up-regulated)
Cloning: carD expressed in Escherichia coli BL21 strain; generation of an Escherichia coli strain producing beta-apo-4'-carotenal, which is converted into neurosporaxanthin upon expression of carD
Purification: partial purification by generating of a crude lysate for in vitro assays

Sandmann, G.; Takaichi, S.; Fraser, P. C35-apocarotenoids in the yellow mutant Neurospora crassa YLO (2008), Phytochemistry, 69, 2886-2890.
Organisms: Neurospora crassa
Function: physiological function (dominating carotenoids in the Ylo mutant are 4'-apolycopene-4'-myristate and 4'-apo-gamma-carotene-4'-myristate. In vivo, the aldehyde intermediates 4'-apo-gamma-carotene-4'-al and 4'-apo-lycopene-4'-al do not accumulate substantially but are reduced instead to the corresponding alcohols, 4'-apolycopene-4'-ol and 4'-apo-gamma-carotene-4'-ol, and both further esterified with mainly myristic acid yielding 4'-apolycopene-4'-myristate and 4'-apo-gamma-carotene-4'-myristate)

Enzyme: EC 1.2.1.82: beta-apo-4'-carotenal oxygenase.
Class: Oxidoreductases > Acting on the aldehyde or oxo group of donors > With NAD+ or NADP+ as acceptor
Synonyms: CarD, YLO-1
MetaCyc pathways: neurosporaxanthin biosynthesis
Estrada 2008a, Protein: ylo-1 (Q1K615)
Estrada 2008a, Names used: YLO-1
Estrada 2008b, Protein: ylo-1 (Q1K615)
Estrada 2008b, Names used: YLO-1
Diaz-Sanchez 2011, Protein: carD (F6IBC7)
Diaz-Sanchez 2011, Names used: CarD
Sandmann 2008, Protein: ylo-1 (Q1K615)